MNXR135998: tetradecenoyl-coa cis-trans isomerization

Reaction: (2E)-tetradecenoyl-CoA = tetradecenoyl-CoA
Not balanced or not checked.
EC numbers: 5.3.3.8 (Delta(3)-Delta(2)-enoyl-CoA isomerase)

The same reaction in each source database:
- ModelSEED rxn09288 (tetradecenoyl-coa cis-trans isomerization; TDECOAI): Tetradecenoyl-CoA = H+ + (2E)-Tetradecenoyl-CoA
